Kinetic measurements of one enzymatic reaction
Homo sapiens: indoleamine 2,3-dioxygenase (EC 1.13.11.52), IDO1 (P14902). Source: The role of serine 167 in human indoleamine 2,3-dioxygenase: a comparison with tryptophan 2,3-dioxygenase (PMID 18370410).
  - forward direction
Homo sapiens: indoleamine 2,3-dioxygenase (EC 1.13.11.52), IDO1 (P14902). Source: Spectroscopic studies of ligand and substrate binding to human indoleamine 2,3-dioxygenase (PMID 20476772).
  - forward direction

Reaction: Fe3+ + Cyanide + Heme + Indoleamine 2,3-dioxygenase <-> Enzyme-ferric Fe(III) heme-Cyanide complex (SABIO-RK)